Pathway figure: Metabolic pathway reconstruction of Ca
Paper: Insights into the lifestyle of uncultured bacterial natural product factories associated with marine sponges. Gerald Lackner, et al. Proc Natl Acad Sci U S A. 2017 Jan 17;114(3):E347-E356. PMC5255618, F1

Caption: Metabolic pathway reconstruction of Ca. Entotheonella. Ca. Entotheonella possesses various transporters for inorganic and organic substrates. Given the presence of appropriate transporters, the utilization of sugars is likely. The exact pathway of hexose and pentose catabolism, however, is elusive. Lactate, acetate, and glycerol are likely used as a carbon sources. MDH renders methanol available for energy metabolism. The assimilation of C1 compounds via the serine pathway is plausible; however, some uncertain annotations require experimental confirmation. DH, dehydrogenase; DHAP, dihydroxyacetone phosphate; GAP, glyceraldehyde-6-phosphate; KDG, 2-keto-3-deoxy gluconate; OA, oxaloacetate; PEP, phosphoenolpyruvate; Pfk, phosphofructokinase.
